CT45A2 (Homo sapiens): relations recorded in Comparative Toxicogenomics Database

CT45A2 is affected by cadmium atom [PMID 24376830]; valproic acid [PMID 29154799].